BCR/BTK signaling pathway
Ibrutinib for B cell malignancies. Aileen Novero, et al. Exp Hematol Oncol. 2014;3:4-4. PMC3913970, Figure 1

A schematic representation of BCR/BTK signaling pathway. The BCR consists of a transmembrane immunoglobulin (Ig) receptor associated with the Ig-alpha (CD79a) and Ig-beta (CD79b) heterodimers. The activation of BTK and PI3 kinase after antigen binding to BCR prompts calcium release, which leads to activation of the signaling cascade. BCR: B cell receptor; BTK: Bruton’s tyrosine kinase.

Text mining of the figure suggests these Homo sapiens genes: BCR, LYN, BTK, SYK, MTOR
